Organism: Homo sapiens
Source: DisGeNet, disease

Members (2):
1. NDUFA2, RNASET2

Category: Leukoencephalopathy, Cystic, Without Megalencephaly